Meristemoid mother cell, cotyledon
Arabidopsis_thaliana, GreenCells

Tissue: cotyledon

Published markers (6):
- AT1G05230: HDG2; https://doi.org/10.1016/j.molp.2020.06.010
- AT1G80080: TMM; https://doi.org/10.1016/j.molp.2020.06.010
- AT3G06120: MUTE; https://doi.org/10.1016/j.molp.2020.06.010
- AT4G12970: EPF2?; https://doi.org/10.1016/j.molp.2020.06.010
- AT4G31805: POLAR; https://doi.org/10.1016/j.molp.2020.06.010
- AT5G53210: SPCH; https://doi.org/10.1016/j.molp.2020.06.010
